One subsystem of iECH74115_1262, a genome-scale metabolic model of Escherichia coli O157:H7 str. EC4115: 49 reactions and 85 genes.

1. ATP synthase (four protons for one ATP) (periplasm), EC 3.6.3.14
   ADP [cytosol] + 4 H+ [periplasm] + Phosphate [cytosol] <=> ATP [cytosol] + H2O [cytosol] + 3 H+ [cytosol]
   Genes: ((atpF [ECH74115_5172] and atpE [ECH74115_5173] and atpB [ECH74115_5174]) and (atpC [ECH74115_5167] and atpD [ECH74115_5168] and atpG [ECH74115_5169] and atpA [ECH74115_5170] and atpH [ECH74115_5171]) and atpI [ECH74115_5175]) or ((atpF [ECH74115_5172] and atpE [ECH74115_5173] and atpB [ECH74115_5174]) and (atpC [ECH74115_5167] and atpD [ECH74115_5168] and atpG [ECH74115_5169] and atpA [ECH74115_5170] and atpH [ECH74115_5171]))

2. Cytochrome oxidase bd (ubiquinol-8: 2 protons) (periplasm)
   2 H+ [cytosol] + 0.5 O2 [cytosol] + Ubiquinol-8 [cytosol] => H2O [cytosol] + 2 H+ [periplasm] + Ubiquinone-8 [cytosol]
   Genes: (appC [ECH74115_1214] and appB [ECH74115_1215]) or (cydA [ECH74115_0835] and cydB1 [ECH74115_0836])

3. Cytochrome oxidase bo3 (ubiquinol-8: 4 protons) (periplasm)
   4 H+ [cytosol] + 0.5 O2 [cytosol] + Ubiquinol-8 [cytosol] => H2O [cytosol] + 4 H+ [periplasm] + Ubiquinone-8 [cytosol]
   Genes: cyoD [ECH74115_0513] and cyoC [ECH74115_0514] and cyoB [ECH74115_0515] and cyoA [ECH74115_0516]

4. Gamma-butyrobetainyl-CoA: carnitine CoA transferase, EC 2.8.3.21
   Gamma-butyrobetainyl-CoA + L-Carnitine <=> L-Carnitinyl-CoA + Gamma-butyrobetaine  (cytosol)
   Genes: caiB [ECH74115_0042]

5. Carnitine-CoA racemase, EC 5.1.1
   L-Carnitinyl-CoA <=> D-carnitinyl-CoA  (cytosol)
   Genes: caiD [ECH74115_0040]

6. Crotonobetainyl-CoA: carnitine CoA transferase, EC 2.8.3.21
   L-Carnitine + Crotonobetainyl-CoA <=> L-Carnitinyl-CoA + Crotonobetaine  (cytosol)
   Genes: caiB [ECH74115_0042]

7. Carnityl-CoA dehydratse, EC 4.2.1.149
   L-Carnitinyl-CoA <=> Crotonobetainyl-CoA + H2O  (cytosol)
   Genes: caiD [ECH74115_0040]

8. Crotonobetaine-CoA Ligase
   ATP + CoA + Crotonobetaine => ADP + Crotonobetainyl-CoA + Phosphate  (cytosol)
   Genes: caiC [ECH74115_0041]

9. Carnitine-CoA Ligase
   ATP + CoA + L-Carnitine => ADP + L-Carnitinyl-CoA + Phosphate  (cytosol)
   Genes: caiC [ECH74115_0041]

10. D-Carnitine-CoA Ligase
   ATP + CoA + D-Carnitine => ADP + D-carnitinyl-CoA + Phosphate  (cytosol)
   Genes: caiC [ECH74115_0041]

11. Glycerol-3-phosphate dehydrogenase (ubiquinone-8)
   Glycerol 3-phosphate + Ubiquinone-8 => Dihydroxyacetone phosphate + Ubiquinol-8  (cytosol)
   Genes: (glpA [ECH74115_3378] and glpB [ECH74115_3379] and glpC [ECH74115_3380]) or glpD [ECH74115_4734]

12. Glucose dehydrogenase (ubiquinone-8 as acceptor) (periplasm)
   D-Glucose [periplasm] + H2O [periplasm] + Ubiquinone-8 [cytosol] => D-Gluconate [periplasm] + H+ [periplasm] + Ubiquinol-8 [cytosol]
   Genes: gcd [ECH74115_0132] or ECH74115_0991

13. Hydrogenase (ubiquinone-8: 2 protons) (periplasm)
   Hydrogen [cytosol] + 2 H+ [cytosol] + Ubiquinone-8 [cytosol] => 2 H+ [periplasm] + Ubiquinol-8 [cytosol]
   Genes: (hyaA [ECH74115_1208] and hyaB [ECH74115_1209] and hyaC [ECH74115_1210]) or (hybC [ECH74115_4306] and hybB [ECH74115_4307] and hybA [ECH74115_4308] and hybO [ECH74115_4309]) or (hycG [ECH74115_3970] and hycF [ECH74115_3971] and ECH74115_3709 and hycD [ECH74115_3973] and hycC [ECH74115_3974] and hycB [ECH74115_3975])

14. L-Lactate dehydrogenase (ubiquinone), EC 1.1.2.3
   L-Lactate + Ubiquinone-8 => Pyruvate + Ubiquinol-8  (cytosol)
   Genes: lldD [ECH74115_4978] or (ECH74115_0359 and ECH74115_0360 and ECH74115_0361)

15. Pyruvate oxidase
   H2O + Pyruvate + Ubiquinone-8 => Acetate + CO2 + Ubiquinol-8  (cytosol)
   Genes: poxB [ECH74115_1032]

16. D-lactate dehydrogenase
   D-Lactate + Ubiquinone-8 => Pyruvate + Ubiquinol-8  (cytosol)
   Genes: dld [ECH74115_3259]

17. NADH dehydrogenase (ubiquinone-8 & 3 protons) (periplasm), EC 1.6.5.3
   4 H+ [cytosol] + NADH [cytosol] + Ubiquinone-8 [cytosol] => 3 H+ [periplasm] + NAD+ [cytosol] + Ubiquinol-8 [cytosol]
   Genes: nuoN [ECH74115_3415] and nuoM [ECH74115_3416] and nuoL [ECH74115_3417] and nuoK [ECH74115_3418] and nuoJ [ECH74115_3419] and nuoI [ECH74115_3420] and nuoH [ECH74115_3421] and nuoG [ECH74115_3422] and nuoF [ECH74115_3423] and nuoE [ECH74115_3424] and nuoC [ECH74115_3425] and ECH74115_3426 and nuoA [ECH74115_3427]

18. NADH dehydrogenase (ubiquinone-8 )
   H+ + NADH + Ubiquinone-8 => NAD+ + Ubiquinol-8  (cytosol)
   Genes: ndh [ECH74115_1489]

19. NADPH Quinone Reductase (Ubiquinone-8)
   H+ + NADPH + Ubiquinone-8 => NADP+ + Ubiquinol-8  (cytosol)
   Genes: mdaB [ECH74115_4336]

20. NAD transhydrogenase, EC 1.6.1.3, 1.6.1.2, 1.6.1.1
   NAD+ + NADPH => NADH + NADP+  (cytosol)
   Genes: sthA [ECH74115_5422] or (ECH74115_2312 and pntA [ECH74115_2313])

21. Nitrate reductase (Ubiquinol-8) (periplasm)
   2 H+ [cytosol] + Nitrate [cytosol] + Ubiquinol-8 [cytosol] => H2O [cytosol] + 2 H+ [periplasm] + Nitrite [cytosol] + Ubiquinone-8 [cytosol]
   Genes: (narV [ECH74115_2075] and narW [ECH74115_2076] and narH [ECH74115_1709] and narG [ECH74115_1708]) or (narG [ECH74115_1708] and narH [ECH74115_1709] and narJ [ECH74115_1710] and narI [ECH74115_1711])

22. Nitrite Reductase (NADH), EC 1.7.1.4, 1.7.1.15
   5 H+ + 3 NADH + Nitrite => 2 H2O + 3 NAD+ + Ammonium  (cytosol)
   Genes: nirB [ECH74115_4676] and nirD [ECH74115_4677]

23. Polyphosphate kinase
   ATP + Diphosphate <=> ADP + Inorganic triphosphate  (cytosol)
   Genes: ppk [ECH74115_3724]

24. Polyphosphate kinase
   ATP + Phosphate <=> ADP + Diphosphate  (cytosol)
   Genes: ppk [ECH74115_3724]

25. Quinol monooxygenase (Ubiquinol-8)
   2 O2 + Ubiquinol-8 => 2 H+ + 2 Superoxide anion + Ubiquinone-8  (cytosol)
   Genes: ygiN [ECH74115_4337]

26. NAD(P) transhydrogenase (periplasm), EC 1.6.1.1
   2 H+ [periplasm] + NADH [cytosol] + NADP+ [cytosol] => 2 H+ [cytosol] + NAD+ [cytosol] + NADPH [cytosol]
   Genes: ECH74115_2312 and pntA [ECH74115_2313]

27. Succinate dehydrogenase (irreversible)
   Ubiquinone-8 + Succinate => Fumarate + Ubiquinol-8  (cytosol)
   Genes: sdhC [ECH74115_0813] and sdhD [ECH74115_0814] and sdhA [ECH74115_0815] and sdhB [ECH74115_0816]

28. Thioredoxin reductase (NADPH), EC 1.8.1.9, 1.6.4.5
   H+ + NADPH + Oxidized thioredoxin => NADP+ + Reduced thioredoxin  (cytosol)
   Genes: (trx [ECH74115_5214] and trxB [ECH74115_1050]) or (trxB [ECH74115_1050] and ECH74115_3819)

29. Cytochrome oxidase bd (menaquinol-8: 2 protons) (periplasm)
   2 H+ [cytosol] + Menaquinol 8 [cytosol] + 0.5 O2 [cytosol] => H2O [cytosol] + 2 H+ [periplasm] + Menaquinone 8 [cytosol]
   Genes: appC [ECH74115_1214] and appB [ECH74115_1215]

30. Glycerol-3-phosphate dehydrogenase (menaquinone-8)
   Glycerol 3-phosphate + Menaquinone 8 => Dihydroxyacetone phosphate + Menaquinol 8  (cytosol)
   Genes: glpA [ECH74115_3378] and glpB [ECH74115_3379] and glpC [ECH74115_3380]

31. Dimethyl sulfoxide reductase (Menaquinol 8)
   Dimethyl sulfoxide + Menaquinol 8 => Dimethyl sulfide + H2O + Menaquinone 8  (cytosol)
   Genes: dmsA [ECH74115_1056] and dmsB_1 [ECH74115_1057] and dmsC1 [ECH74115_1058]

32. Hydrogenase (menaquinone8: 2 protons) (periplasm)
   Hydrogen [cytosol] + 2 H+ [cytosol] + Menaquinone 8 [cytosol] => 2 H+ [periplasm] + Menaquinol 8 [cytosol]
   Genes: (hyaA [ECH74115_1208] and hyaB [ECH74115_1209] and hyaC [ECH74115_1210]) or (hybC [ECH74115_4306] and hybB [ECH74115_4307] and hybA [ECH74115_4308] and hybO [ECH74115_4309])

33. Nitrate reductase (Menaquinol-8) (periplasm)
   2 H+ [cytosol] + Menaquinol 8 [cytosol] + Nitrate [cytosol] => H2O [cytosol] + 2 H+ [periplasm] + Menaquinone 8 [cytosol] + Nitrite [cytosol]
   Genes: (narV [ECH74115_2075] and narW [ECH74115_2076] and narH [ECH74115_1709] and narG [ECH74115_1708]) or (narG [ECH74115_1708] and narH [ECH74115_1709] and narJ [ECH74115_1710] and narI [ECH74115_1711])

34. L-Lactate dehydrogenase (menaquinone), EC 1.1.2.3
   L-Lactate + Menaquinone 8 => Menaquinol 8 + Pyruvate  (cytosol)
   Genes: lldD [ECH74115_4978] or (ECH74115_0359 and ECH74115_0360 and ECH74115_0361)

35. Quinol monooxygenase (menaquinol 8)
   Menaquinol 8 + 2 O2 => 2 H+ + Menaquinone 8 + 2 Superoxide anion  (cytosol)
   Genes: ygiN [ECH74115_4337]

36. NADH dehydrogenase (menaquinone-8 & 0 protons)
   H+ + Menaquinone 8 + NADH => Menaquinol 8 + NAD+  (cytosol)
   Genes: ndh [ECH74115_1489]

37. Trimethylamine N-oxide reductase (menaquinol 8) (periplasm)
   H+ [periplasm] + Menaquinol 8 [cytosol] + Trimethylamine N-oxide [periplasm] => H2O [periplasm] + Menaquinone 8 [cytosol] + Trimethylamine [periplasm]
   Genes: torC [ECH74115_1232] and torA [ECH74115_1233]

38. NADH dehydrogenase (menaquinone-8 & 3 protons) (periplasm), EC 1.6.5.3
   4 H+ [cytosol] + Menaquinone 8 [cytosol] + NADH [cytosol] => 3 H+ [periplasm] + Menaquinol 8 [cytosol] + NAD+ [cytosol]
   Genes: nuoN [ECH74115_3415] and nuoM [ECH74115_3416] and nuoL [ECH74115_3417] and nuoK [ECH74115_3418] and nuoJ [ECH74115_3419] and nuoI [ECH74115_3420] and nuoH [ECH74115_3421] and nuoG [ECH74115_3422] and nuoF [ECH74115_3423] and nuoE [ECH74115_3424] and nuoC [ECH74115_3425] and ECH74115_3426 and nuoA [ECH74115_3427]

39. Trimethylamine N-oxide reductase (menaquinol 8)
   H+ + Menaquinol 8 + Trimethylamine N-oxide => H2O + Menaquinone 8 + Trimethylamine  (cytosol)
   Genes: dmsA [ECH74115_1056] and dmsB_1 [ECH74115_1057] and dmsC1 [ECH74115_1058]

40. NADPH Quinone Reductase (Menaquinone-8)
   H+ + Menaquinone 8 + NADPH => Menaquinol 8 + NADP+  (cytosol)
   Genes: mdaB [ECH74115_4336]

41. Dimethyl sulfoxide reductase (Menaquinol 8) (periplasm)
   Dimethyl sulfoxide [periplasm] + Menaquinol 8 [cytosol] => Dimethyl sulfide [periplasm] + H2O [periplasm] + Menaquinone 8 [cytosol]

42. Dimethyl sulfoxide reductase (Demethylmenaquinol 8)
   2-Demethylmenaquinol 8 + Dimethyl sulfoxide => 2-Demethylmenaquinone 8 + Dimethyl sulfide + H2O  (cytosol)
   Genes: dmsA [ECH74115_1056] and dmsB_1 [ECH74115_1057] and dmsC1 [ECH74115_1058]

43. Glycerol-3-phosphate dehydrogenase (demethylmenaquinone-8), EC 1.1.99.5
   2-Demethylmenaquinone 8 + Glycerol 3-phosphate => 2-Demethylmenaquinol 8 + Dihydroxyacetone phosphate  (cytosol)
   Genes: glpA [ECH74115_3378] and glpB [ECH74115_3379] and glpC [ECH74115_3380]

44. Trimethylamine N-oxide reductase (demethylmenaquinol 8)
   2-Demethylmenaquinol 8 + H+ + Trimethylamine N-oxide => 2-Demethylmenaquinone 8 + H2O + Trimethylamine  (cytosol)
   Genes: dmsA [ECH74115_1056] and dmsB_1 [ECH74115_1057] and dmsC1 [ECH74115_1058]

45. Hydrogenase (Demethylmenaquinone-8: 2 protons) (periplasm), EC 1.18.99.1
   2-Demethylmenaquinone 8 [cytosol] + Hydrogen [cytosol] + 2 H+ [cytosol] => 2-Demethylmenaquinol 8 [cytosol] + 2 H+ [periplasm]
   Genes: (hyaA [ECH74115_1208] and hyaB [ECH74115_1209] and hyaC [ECH74115_1210]) or (hybC [ECH74115_4306] and hybB [ECH74115_4307] and hybA [ECH74115_4308] and hybO [ECH74115_4309])

46. Trimethylamine N-oxide reductase (demethylmenaquinol 8) (periplasm)
   2-Demethylmenaquinol 8 [cytosol] + H+ [periplasm] + Trimethylamine N-oxide [periplasm] => 2-Demethylmenaquinone 8 [cytosol] + H2O [periplasm] + Trimethylamine [periplasm]
   Genes: torC [ECH74115_1232] and torA [ECH74115_1233]

47. NADH dehydrogenase (demethylmenaquinone-8 & 3 protons) (periplasm), EC 1.6.5.3
   2-Demethylmenaquinone 8 [cytosol] + 4 H+ [cytosol] + NADH [cytosol] => 2-Demethylmenaquinol 8 [cytosol] + 3 H+ [periplasm] + NAD+ [cytosol]
   Genes: nuoN [ECH74115_3415] and nuoM [ECH74115_3416] and nuoL [ECH74115_3417] and nuoK [ECH74115_3418] and nuoJ [ECH74115_3419] and nuoI [ECH74115_3420] and nuoH [ECH74115_3421] and nuoG [ECH74115_3422] and nuoF [ECH74115_3423] and nuoE [ECH74115_3424] and nuoC [ECH74115_3425] and ECH74115_3426 and nuoA [ECH74115_3427]

48. NADH dehydrogenase (demethylmenaquinone-8 & 0 protons)
   2-Demethylmenaquinone 8 + H+ + NADH => 2-Demethylmenaquinol 8 + NAD+  (cytosol)
   Genes: ndh [ECH74115_1489]

49. NADPH Quinone Reductase (2-Demethylmenaquinone-8)
   2-Demethylmenaquinone 8 + H+ + NADPH => 2-Demethylmenaquinol 8 + NADP+  (cytosol)
   Genes: mdaB [ECH74115_4336]

Genes: atpF, atpE, atpB, atpC, atpD, atpG, atpA, atpH, atpI, appC, appB, cydA, cydB1, cyoD, cyoC, cyoB, cyoA, dmsA, dmsB_1, dmsC1, caiB, caiC, caiD, glpA, glpB, glpC, glpD, gcd, ECH74115_0991, hyaA, hyaB, hyaC, hybC, hybB, hybA, hybO, hycG, hycF, ECH74115_3709, hycD, hycC, hycB, lldD, ECH74115_0359, ECH74115_0360, ECH74115_0361, dld, ndh, nuoN, nuoM, nuoL, nuoK, nuoJ, nuoI, nuoH, nuoG, nuoF, nuoE, nuoC, ECH74115_3426, nuoA, mdaB, sthA, ECH74115_2312, pntA, narV, narW, narH, narG, narJ, narI, nirB, nirD, poxB, ppk, ygiN, sdhC, sdhD, sdhA, sdhB, torC, torA, trx, trxB, ECH74115_3819

Subsystem: Oxidative Phosphorylation